PNPLA4 (Homo sapiens): relations recorded in KEGG
These relations were computed from reaction records, so a cited paper may support only one of the underlying steps.

PNPLA4 catalyses a step that precedes the step catalysed by ACOT2; ACSL4; BAAT; PPT1.